Candidate Homo sapiens genes, from OCR of the figure and alias matching: FASLG, FAS, CASP1, CASP2, CASP4, CASP5, CASP6, CASP8, CASP9, CASP10, CASP12, CASP14, CASP3, CASP7, PARP1, BAX, BCL2, ESR2, EPHB2, MAPK1, MAPK3, GPER1, ELK3, FASTK, FOXD3-AS1, ESR1, ERAL1, PARP2

Caption: Main mechanisms of estrogen-induced apoptosis in Leydig and adrenocortical cancer cells. On the right side of the figure, the main transcriptional mechanisms mediated by ERs are indicated; on the left side, an illustration of how the apoptotic pathway (highlighted by the red outline) consequently activated is shown. GPER activation by G1 triggers a mitochondrion-dependent apoptotic pathway in both LCT (1) and ACC (2) cells. In ACC (2), OHT, by ERβ upregulation, also increases the FasL expression and caspase 8 and 3 activation. The red arrows pointing up indicate activation and/or expression increase, while those pointing down indicate inhibition and/or expression decrease. See text for more details. P: phosphate group.
Paper: Estrogen Receptors-Mediated Apoptosis in Hormone-Dependent Cancers. Adele Chimento, et al. Int J Mol Sci. 2022 Feb;23(3):1242. PMC8835409, F6
Pathway figure: Estrogen Receptors-Mediated Apoptosis in Hormone-Dependent Cancers
